EC 2.3.1.160: vinorine synthase

Class: Transferases (EC 2.-.-.-) > Acyltransferases (EC 2.3.-.-) > Transferring groups other than amino-acyl groups (EC 2.3.1.-)
Reaction catalysed:
- 16-epivellosimine + acetyl-CoA = vinorine + CoA
Rhea reactions: 16-epivellosimine + acetyl-CoA = vinorine + CoA (RHEA:24016)
Comments:
- The reaction proceeds in two stages.
- The indole nitrogen of 16-epivellosimine interacts with its aldehyde group giving an hydroxy-substituted new ring.
- This alcohol is then acetylated.
- Also acts on gardneral (11-methoxy-16-epivellosimine).
- Generates the ajmalan skeleton, which forms part of the route to ajmaline.
Pathways recorded on its proteins:
- Alkaloid biosynthesis; ajmaline biosynthesis (1)

Swiss-Prot proteins (1 in 1 organisms):
- Rauvolfia serpentina (Serpentine wood) (Ophioxylon serpentinum): ACT (Q70PR7)
